REL (REL proto-oncogene, NF-kB subunit)
Homo sapiens, CollecTRI

Content: signed transcription factor to target gene interactions collected from curated and text-mined resources

Activated targets (51):
- IL12A (interleukin 12A): CytReg, ExTRI, GEREDB; PMID 11602633, 12820969, 14568984, 15871905, 16166378, 17892401, 17982049, 19122653, 19185846, 20876114, 21402701, 22893703 and 1 more
- CSRP1 (cysteine and glycine rich protein 1): SIGNOR, TRRUST; PMID 14522018
- CDKN1A (cyclin dependent kinase inhibitor 1A): TRRUST; PMID 15566959
- ICAM1 (intercellular adhesion molecule 1): DoRothEA-A, ExTRI, HTRI, NTNU curated, TRRUST; PMID 10706725, 10837365, 10926553, 7957928, 9056676, 9442377
- CCL5 (C-C motif chemokine ligand 5): CytReg, ExTRI, TRRUST; PMID 11259372, 12820969, 16707500, 17705131, 20058312, 9120310
- CXCL8 (C-X-C motif chemokine ligand 8): CytReg, ExTRI; PMID 10817569, 10928981, 11716760, 16325549, 16418726, 18034886, 7876168, 8413215, 8413306, 9388261
- BIRC2 (baculoviral IAP repeat containing 2): GEREDB; PMID 10049645, 12414938, 9372964
- IER3 (immediate early response 3): DoRothEA-A, ExTRI, HTRI, NTNU curated, TRRUST; PMID 12360408
- FOS (Fos proto-oncogene, AP-1 transcription factor subunit): GEREDB; PMID 9566919
- CXCL2 (C-X-C motif chemokine ligand 2): CytReg; PMID 15722553, 16166378
- CEBPD (CCAAT enhancer binding protein delta): ExTRI, GEREDB; PMID 17965828
- E2F3 (E2F transcription factor 3): GEREDB; PMID 14627988, 15922711
- TGFB1 (transforming growth factor beta 1): CytReg, ExTRI; PMID 21371435, 23195252
- BCL2A1 (BCL2 related protein A1): TRRUST; PMID 11880364
- IL1A (interleukin 1 alpha): CytReg, ExTRI; PMID 17513725, 23195252
- IL21 (interleukin 21): CytReg, ExTRI; PMID 20639489
- SELP (selectin P): ExTRI, NTNU curated; PMID 7559449
- CCL2 (C-C motif chemokine ligand 2): CytReg, DoRothEA-A, ExTRI, HTRI, TRRUST; PMID 10469356, 10614622, 11716760, 12218154, 16325549, 20038977, 9388261
- BIRC3 (baculoviral IAP repeat containing 3): ExTRI, TRRUST; PMID 11880364, 12414938, 23271966
- CCL20 (C-C motif chemokine ligand 20): ExTRI, NTNU curated; PMID 19324905
- DLGAP5 (DLG associated protein 5): ExTRI, NTNU curated; PMID 21549688
- IL2 (interleukin 2): CytReg, ExTRI, TRRUST; PMID 11254713, 11313336, 11917142, 12646638, 15079071, 16585559, 17182554, 17641034, 21371435, 21832163, 21890374, 22860011 and 16 more
- TNFRSF10A (TNF receptor superfamily member 10a): GEREDB; PMID 11350953, 12615723
- TNFRSF10D (TNF receptor superfamily member 10d): GEREDB; PMID 11350953
- TNF (tumor necrosis factor): CytReg, ExTRI; PMID 10201927, 11350953, 16997280, 17012234, 17082635, 17513725, 18990758, 23195252, 7624137
- IL23A (interleukin 23 subunit alpha): CytReg, ExTRI, GEREDB, NTNU curated; PMID 17182554, 17982049, 18523276, 19122653, 19592489, 19624579, 20876114, 23916470
- HLA-A (major histocompatibility complex, class I, A): GEREDB; PMID 7983736
- IL4 (interleukin 4): CytReg, ExTRI; PMID 15048722, 21890374
- IL27 (interleukin 27): CytReg; PMID 17227910, 20435892
- MYC (MYC proto-oncogene, bHLH transcription factor): ExTRI, NTNU curated; PMID 15345217, 7869034
- JUN (Jun proto-oncogene, AP-1 transcription factor subunit): ExTRI, NTNU curated; PMID 8668346, 9209405
- IL1B (interleukin 1 beta): CytReg, ExTRI, TRRUST; PMID 14670622, 17082635, 19122653, 19690169, 20975042, 23195252, 8413223, 8910763
- NFKB1 (nuclear factor kappa B subunit 1): ExTRI, GEREDB; PMID 19502793, 8454856, 9129142, 9349500
- FOXP3 (forkhead box P3): ExTRI, GEREDB, IntAct, NTNU curated; PMID 20064450, 20162555, 21371435
- F3 (coagulation factor III, tissue factor): ExTRI, NTNU curated, TRRUST; PMID 11057875, 7615158, 9081693
- NOS2 (nitric oxide synthase 2): ExTRI, NTNU curated; PMID 10079054, 23646894, 24360823, 7537042
- CSF2 (colony stimulating factor 2): CytReg, ExTRI, TFactS; PMID 11418664, 24899500, 8152309, 8660380, 8662666, 8934574, 9185524, 9414129
- ALCAM (activated leukocyte cell adhesion molecule): GEREDB; PMID 7862170
- CCL4 (C-C motif chemokine ligand 4): GEREDB; PMID 9349500
- IFNG (interferon gamma): CytReg, DoRothEA-A, ExTRI, HTRI; PMID 1542667, 16481345, 17012234, 23195252, 7957928, 9374532
- IFNL1 (interferon lambda 1): CytReg, ExTRI; PMID 19570999, 22058416
- PTHLH (parathyroid hormone like hormone): ExTRI, NTNU curated; PMID 17554373
- RELB (RELB proto-oncogene, NF-kB subunit): ExTRI, NTNU curated; PMID 17446175
- IL2RA (interleukin 2 receptor subunit alpha): ExTRI, NTNU curated, TRRUST; PMID 10221648, 1508203, 7636248
- SELE (selectin E): DoRothEA-A, ExTRI, HTRI, TRRUST; PMID 12408953
- IFNB1 (interferon beta 1): CytReg, ExTRI; PMID 15699120, 20855868, 22065573, 22427889, 24656046, 8035474
- SOD2 (superoxide dismutase 2): ExTRI, GEREDB, TRRUST; PMID 11289144, 11880364, 12080470, 16027730, 17072339
- DRD2 (dopamine receptor D2): ExTRI, GEREDB, NTNU curated; PMID 17317773
- TNFSF13B (TNF superfamily member 13b): CytReg, GEREDB; PMID 16497967, 17567982
- TNFAIP3 (TNF alpha induced protein 3): TRRUST; PMID 11880364
- JAG1 (jagged canonical Notch ligand 1): ExTRI, GEREDB, TFactS; PMID 10329626

Repressed targets (8):
- BCL2 (BCL2 apoptosis regulator): ExTRI, NTNU curated; PMID 10794524
- CCNE1 (cyclin E1): ExTRI, GEREDB; PMID 14627988, 15922711
- CSF1 (colony stimulating factor 1): CytReg; PMID 18566389
- EPHB2 (EPH receptor B2): DoRothEA-A, ExTRI, GEREDB, HTRI, TRRUST; PMID 19621336
- IL12B (interleukin 12B): CytReg, ExTRI, TRRUST; PMID 10657616, 10940886, 11058167, 12077291, 14976188, 15251981, 15270850, 15482860, 16166378, 16688168, 17291992, 17579043 and 11 more
- IL15 (interleukin 15): GEREDB; PMID 12426000
- IL6 (interleukin 6): CytReg, ExTRI, GEREDB, TRRUST; PMID 11160296, 11564778, 12426000, 1372388, 16688168, 17513725, 17982049, 19122653, 8910763, 9171095
- IL9 (interleukin 9): CytReg; PMID 11254693

Targets with no sign in the literature, counted as activated by default (55):
- TSPOAP1 (TSPO associated protein 1): ExTRI; PMID 7969133
- TNFRSF1A (TNF receptor superfamily member 1A): ExTRI; PMID 18990758
- NFKBIA (NFKB inhibitor alpha): ExTRI; PMID 16289774, 7636983, 8700518
- ALOX12 (arachidonate 12-lipoxygenase, 12S type): GEREDB; PMID 7729529
- CLSPN (claspin): GEREDB; PMID 20657549
- ILK (integrin linked kinase): ExTRI; PMID 19334037
- PREB (prolactin regulatory element binding): ExTRI; PMID 7926758
- CXCL10 (C-X-C motif chemokine ligand 10): ExTRI, NTNU curated; PMID 18715197
- PHF11 (PHD finger protein 11): ExTRI; PMID 18245482
- IL3 (interleukin 3): GEREDB; PMID 8622948
- SH3BGRL (SH3 domain binding glutamate rich protein like): ExTRI, NTNU curated; PMID 16186799
- NGB (neuroglobin): ExTRI; PMID 22239089
- RELA (RELA proto-oncogene, NF-kB subunit): ExTRI; PMID 22580300
- HLA-DRB1 (major histocompatibility complex, class II, DR beta 1): ExTRI; PMID 11350953
- CD74 (CD74 molecule): HTRI; PMID 8164652
- TRADD (TNFRSF1A associated via death domain): ExTRI; PMID 18990758
- LYZ (lysozyme): ExTRI; PMID 8546707
- KLK3 (kallikrein related peptidase 3): TRRUST; PMID 17011549
- LTA (lymphotoxin alpha): ExTRI; PMID 18990758
- IFIT3 (interferon induced protein with tetratricopeptide repeats 3): ExTRI, NTNU curated; PMID 18715197
- TRAF2 (TNF receptor associated factor 2): ExTRI; PMID 18990758
- CRP (C-reactive protein): DoRothEA-A, ExTRI, HTRI, TRRUST; PMID 11160296, 12667216, 14522018, 17335903, 18684932
- IFNA1 (interferon alpha 1): ExTRI; PMID 1542667
- HMGN1 (high mobility group nucleosome binding domain 1): ExTRI; PMID 8700510
- BTK (Bruton tyrosine kinase): ExTRI; PMID 8920856
- C4B_2 (complement component 4B (Chido/Rodgers blood group), copy 2): ExTRI; PMID 12414938
- OSTM1 (osteoclastogenesis associated transmembrane protein 1): ExTRI; PMID 11922943
- IL2RB (interleukin 2 receptor subunit beta): ExTRI; PMID 11602633
- GBP1 (guanylate binding protein 1): ExTRI, NTNU curated; PMID 18715197
- EBP (EBP cholestenol delta-isomerase): ExTRI; PMID 17273900
- NFKB2 (nuclear factor kappa B subunit 2): ExTRI; PMID 9268307
- AQP2 (aquaporin 2): ExTRI; PMID 18703515
- TNFSF10 (TNF superfamily member 10): CytReg; PMID 11544302, 27132513
- CD40LG (CD40 ligand): DoRothEA-A, HTRI, TRRUST; PMID 11160303
- RACK1 (receptor for activated C kinase 1): ExTRI; PMID 23905995
- TRAF5 (TNF receptor associated factor 5): ExTRI; PMID 18990758
- BCL2L1 (BCL2 like 1): ExTRI, NTNU curated; PMID 11756417
- TERT (telomerase reverse transcriptase): GEREDB; PMID 16352553
- SAA2 (serum amyloid A2): ExTRI; PMID 9570146
- RIPK1 (receptor interacting serine/threonine kinase 1): ExTRI; PMID 18990758
- KRT14 (keratin 14): ExTRI; PMID 9190210
- SDC4 (syndecan 4): ExTRI; PMID 23576453
- FCER2 (Fc epsilon receptor II): GEREDB; PMID 16896156
- IL10 (interleukin 10): TRRUST; PMID 9310124
- SP1 (Sp1 transcription factor): GEREDB; PMID 7933095
- RC3H1 (ring finger and CCCH-type domains 1): ExTRI; PMID 25062971
- STAT4 (signal transducer and activator of transcription 4): GEREDB; PMID 17046972
- LTF (lactotransferrin): ExTRI; PMID 20155437
- CR2 (complement C3d receptor 2): HTRI; PMID 12444129
- TNFRSF18 (TNF receptor superfamily member 18): ExTRI; PMID 18832697
- CD40 (CD40 molecule): ExTRI; PMID 17513725
- ISG15 (ISG15 ubiquitin like modifier): ExTRI, NTNU curated; PMID 18715197
- REL (REL proto-oncogene, NF-kB subunit): ExTRI; PMID 1766669
- CD28 (CD28 molecule): ExTRI; PMID 7486663, 9199340
- PLAU (plasminogen activator, urokinase): GEREDB; PMID 9914486
